Organisms with evidence: Chlamydomonas reinhardtii
Source: PlantCyc 17.0

Reactions in order:
1. pppGpp + H2O => GTP + pyrophosphate (EC 3.1.7.2)
   no enzyme is linked to this step in the database
   follows step 2
2. ATP + GTP => pppGpp + AMP + H+ (EC 2.7.6.5)
   enzyme: GTP diphosphokinase [Arabidopsis thaliana], encoded by AT3G14050, CRSH (AT3G17470), AT1G54130
   follows step 6
3. H2O + pppGpp => H+ + phosphate + ppGpp (EC 3.6.1.40)
   no enzyme is linked to this step in the database
4. ATP + GDP => AMP + ppGpp + H+ (EC 2.7.6.5)
   no enzyme is linked to this step in the database
   follows step 5
5. ppGpp + H2O => pyrophosphate + GDP (EC 3.1.7.2)
   no enzyme is linked to this step in the database
   follows step 3
6. ATP + GDP => ADP + GTP (EC 2.7.4.6)
   enzyme: nucleoside-diphosphate kinase [Arabidopsis thaliana], encoded by AT5G63310; evidence: PMID 15465053, 15561724, 12506203, 15927941. Note: The cDNA encoding nucleoside diphosphate kinase 2 (AtNDK-2) was identified from Arabidopsis thaliana and recombinant expressed in E. coli. The molecular function of catalyzing the exchange transfer of a γ-phosphoryl group from a nucleoside triphosphate to a nucleoside diphosphate was confirmed with purified recombinant protein and the structure and mode of action demonstrated in the crystallized protein. AtNDK-2 has been shown to be involved in the phytochrome mediated growth and developmental processes by interacting with the C-terminal domain of phytochrome A (PhyA). In addition AtNDK-2 takes part in cellular redox regulation by interacting with activated mitogen-activated protein kinases (MAPKs) conferring tolerance to environmental stresses such as reactive oxygen species (ROS) accumulation. Furthermore, AtNDK-2 has been reported to be involved in auxin-regulated processes, particularly through the mediation of polar auxin transport.

Genes (4): AT3G14050, CRSH, AT1G54130, AT5G63310

The pathway described above is: ppGpp metabolism

Identifier: PPGPPMET-PWY
Pathway class: Metabolic Regulator Biosynthesis
References: PMID 623752, 12434003, 21815973, 19308923, 18776539, 18789883, 18166051, 18272182, 19945481, 18359660, 2005134, 18454629, 17078815, 17640895, 15853883, 3015258, 15590778, 8648647, 365225

Summary:
Summary from MetaCyc: General Background The nucleotides ppGpp (guanosine 3'-diphosphate 5'-diphosphate) and pppGpp (guanosine 3'-diphosphate 5'-triphosphate), referred to collectively as (p)ppGpp, have been shown to regulate gene expression during the stringent response in some bacteria. Their levels become elevated during this response and they are key indicators and regulators of it. The stringent response is a global regulatory system that operates under conditions of nutrient or energy starvation or other environmental stress. It has varying effects on gene expression and metabolism [PMID 18039766, 18430135]. In addition to bacteria, there is evidence that (p)ppGpp may regulate transcription by plastid-encoded RNA polymerase in plant chloroplasts [PMID 19308923]. Due to its role as an effector molecule in the stringent response in bacteria, (p)ppGpp has been described as a bacterial alarmone. It can contribute to the regulation of various cellular processes that are affected by nutritional stress such as growth, cell division, motility, adaptation and virulence. Its effect on the pathogenicity of some bacteria has led to the development of ppGpp analogs as possible antibacterial compounds [PMID 18776539] and new in vitro synthesis [PMID 18789883] and detection [PMID 18166051] methods for ppGpp. Different bacteria have different ways of synthesizing and responding to (p)ppGpp, many of which are still being discovered. Even in the well-studied Escherichia coli many details of ppGpp action remain to be elucidated. Reviewed in [PMID 18454629, 15866041, 18359660]. In the Escherichia coli stringent response transcription, translation and DNA replication are affected by (p)ppGpp levels. Transcription is redirected from genes related to growth to genes involved in survival under starvation and stress conditions. The regulation of transcription by (p)ppGpp occurs at the transcription initiation stage and affects promoter use. However, the mechanism remains unclear and direct and indirect models for regulation have been proposed. It has been shown that ppGpp and a cofactor protein DksA bind to RNA polymerase and modulate its activity at promoters [PMID 15294157, 15899978], although the exact ppGpp binding site(s) responsible for regulation are undefined [PMID 18272182]. Transcription of many σ70-dependent genes and genes dependent upon alternative sigma factors is negatively or positively regulated by ppGpp. In direct models for regulation, ppGpp affects the RNA polymerase-promoter interaction via stabilization, or destabilization of the RNA polymerase-promoter open complex. Indirect models include changes in the availability of RNA polymerase, and a role for ppGpp in regulating differential binding of sigma factors to core RNA polymerase. Transcriptional alterations resulting from these mechanisms include repression of tRNA and rRNA synthesis (a key event in limiting the growth rate), induction of stress response factors, and induction of genes involved in amino acid biosynthesis and transport. Reviewed in [PMID 16554711, 15686546, 18359660]. In Escherichia coli the regulation of translation by (p)ppGpp involves its repression of transcription of rRNA, tRNA and ribosomal proteins, as well as its interaction with initiation factor IF2 and possibly with elongation factors. The regulation of DNA replication by (p)ppGpp in Escherichia coli involves inhibition of the initiation step. The demonstration that the Escherichia coli DnaG primase is inhibited by ppGpp in vitro also suggests inhibition of the elongation step [PMID 19945481]. Reviewed in [PMID 18359660]. In Escherichia coli the products of genes relA and spoT have prominent roles in (p)ppGpp metabolism. This was shown by the absence of ppGpp in relA/spoT null mutants under stringent conditions [PMID 2005134]. RelA functions as a synthetase and SpoT mainly as a hydrolase, although it also has synthetase activity. Regulation of these opposing activities is critical for the ability of bacteria to respond to nutritional stress and to avoid a futile cycle of synthesis and hydrolysis of (p)ppGpp.. Homologous variants of the RelA and SpoT genes encoding Rsh proteins (Rel Spo homologs) are found in some bacteria and plants. The β- and γ-proteobacteria have proteins homologous to RelA and SpoT, while most other bacteria have a bifunctional protein designated Rel. Reviewed in [PMID 18454629]. Experiments have shown that regulation of (p)ppGpp levels by RelA in response to amino acid starvation occurs at the level of translation on the ribosome. Ribosome-associated RelA produces ppGpp in response to the presence of uncharged tRNA in the ribosomal A-site which results in a stalled ribosome. Regulation of (p)ppGpp levels by SpoT is less well understood, but involves sensing other sources of nutrient stress, such as a limitation in fatty acid synthesis [PMID 17078815]. SpoT also senses phosphate starvation [PMID 17640895] and iron limitation [PMID 15853883]. Reviewed in [PMID 18454629, 16554711]. About This Pathway The pathway shown here for the biosynthesis and metabolism of (p)ppGpp is based upon that shown in Cashel et. al. in (see reference below) except as noted. Early kinetic studies established the overall pathway of ppGpp metabolism. The first product of the stringent response to amino acid starvation is pppGpp which is quickly converted to the more stable compound ppGpp. ppGpp is then hydrolyzed to GDP [PMID 782536, 321933]. A role for a kinase in converting enterobactin back to GTP to complete a cycle was proposed early (in [PMID 321933, 365225]) and nucleoside diphosphate kinase, the product of gene ndk, was suggested as a likely candidate. This was supported by mutant studies in Salmonella enterica serovar Typhimurium (Salmonella enterica enterica serovar Typhimurium) although there is no direct evidence for a unique effect of Ndk on (p)ppGpp levels in Escherichia coli or S. typhimurium (reviewed in Cashel et. al. in, see below). RelA can catalyze the conversion of both GTP to pppGpp, and GDP to ppGpp with similar S0.5 values derived from the Hill equation. These values are well below the intracellular pool concentrations of GTP and ATP, but are similar to the intracellular pool concentration of GDP [PMID 3015258]. Therefore pppGpp is probably the main RelA product, although both reactions are shown here (reviewed in Cashel et. al. in, see below). In addition to a synthetase (PSI) domain, RelA also contains an inactive hydrolase domain (in [PMID 18454629]). RelA is responsible for ppGpp synthesis during the stringent response to amino acid starvation. In vivo pppGpp is rapidly converted to ppGpp by Gpp (reviewed in [PMID 15590778]). It is the major route of pppGpp degradation, although minor routes via enzymes with similar activity may also exist (Cashel et. al. in, see below). SpoT is a bifunctional enzyme with both a hydrolase activity and a weak synthetase activity (designated PSII) [PMID 2005135, 8730877]. The SpoT ppGpp hydrolase activity is inhibited under conditions of physiological stress and has a major role in ppGpp degradation. The role of the SpoT synthetase (PSII) activity is less clear. It has been proposed to have a role in maintaining the basal level of ppGpp during exponential growth (in [PMID 8648647]). SpoT also has pppGpp hydrolase activity [PMID 365225] and possibly pppGpp synthetase activity. The putative SpoT pppGpp synthetase activity is based on mutant phenotype. In ΔrelA/Δgpp mutants starved for glucose pppGpp accumulates which suggests phosphoryl group transfer to GTP as well as GDP, although the phsophoryl donor is not known (cited as unpublished data in Cashel et. al. in, see below). This reaction is not shown here. Reviewed in Cashel, M., D.R. Gentry, V. J. Hernandez and D. Vinella (1996) "The Stringent Response", chapter 92, pp. 1458-1496, in.
